Flavone and flavonol biosynthesis

ModelSEED model template for Gram-positive bacteria, version 7. Each reaction is followed by the functional roles that bring it into a model.

UDP-glucose + Vitexin <=> UDP + Flavosativaside (rxn02544; conditional)
S-Adenosyl-L-methionine + Apigenin <=> S-Adenosyl-homocysteine + H+ + Acacetin (rxn02548; conditional)
UDP-glucose + Apigenin <=> UDP + Cosmetin (rxn02551; conditional)
UDP-apiose + Cosmetin <=> UDP + Apiin (rxn03120; conditional)
Malonyl-CoA + Apiin => CoA + Malonylapiin (rxn03165; conditional)
S-Adenosyl-L-methionine + Luteolin <=> S-Adenosyl-homocysteine + H+ + Chrysoeriol (rxn02561; conditional)
UDP-glucose + Luteolin <=> UDP + Luteolin 7-O-glucoside (rxn02562; conditional)
UDP-L-rhamnose + Luteolin 7-O-glucoside <=> UDP + Scolymoside (rxn04644; conditional)
UDPglucuronate + Luteolin <=> UDP + Luteolin 7-O-glucuronide (rxn02563; conditional)
UDPglucuronate + Luteolin 7-O-glucuronide <=> UDP + Luteolin 7-O-beta-D-diglucuronide (rxn04642; conditional)
UDPglucuronate + Luteolin 7-O-beta-D-diglucuronide <=> UDP + Luteolin 7-O-[beta-D-glucuronosyl-(1->2)-beta-D-glucuronide]-4'-O-beta-D- glucuronide (rxn04643; conditional)
UDP-glucose + Isovitexin <=> UDP + Isovitexin 2''-O-beta-D-glucoside (rxn02616; conditional)
UDP-glucose + Luteolin <=> UDP + Kaempferol 3-O-glucoside (rxn04463; conditional)
UDP-glucose + Kaempferol 3-O-glucoside <=> UDP + Sophoraflavonoloside (rxn04619; conditional)
UDP-glucose + Sophoraflavonoloside <=> UDP + Kaempferol 3-sophorotrioside (rxn04620; conditional)
4-Coumaroyl-CoA + Kaempferol 3-sophorotrioside => CoA + Kaempferol 3-O-[6-(4-coumaroyl)-beta-D-glucosyl-(1->2)-beta-D-glucosyl-(1->2)- beta-D-glucoside] (rxn04621; conditional)
S-Adenosyl-L-methionine + Luteolin <=> S-Adenosyl-homocysteine + 2 H+ + Kaempferide (rxn04622; conditional)
UDP-galactose + Luteolin <=> UDP + Trifolin (rxn04623; conditional)
UDP-glucose + Trifolin <=> UDP + Kaempferol 3-O-beta-D-glucosylgalactoside (rxn11514; gapfilling)
S-Adenosyl-L-methionine + Myricetin <=> S-Adenosyl-homocysteine + H+ + Laricitrin (rxn04630; conditional)
S-Adenosyl-L-methionine + Laricitrin <=> S-Adenosyl-homocysteine + H+ + Syringetin (rxn04631; conditional)
S-Adenosyl-L-methionine + Vitexin 2''-rhamnoside <=> S-Adenosyl-homocysteine + Isoswertisin 2''-rhamnoside (rxn04639; conditional)
S-Adenosyl-L-methionine + Quercetin <=> S-Adenosyl-homocysteine + 3-O-Methylquercetin (rxn01556; conditional)
S-Adenosyl-L-methionine + 3-O-Methylquercetin <=> S-Adenosyl-homocysteine + H+ + 3,7-Di-O-methylquercetin (rxn03633; conditional)
S-Adenosyl-L-methionine + 3,7-Di-O-methylquercetin <=> S-Adenosyl-homocysteine + H+ + 3,7,4'-Tri-O-methylquercetin (rxn02472; conditional)
UDP-glucose + H+ + Quercetin <=> UDP + Isotrifoliin (rxn01557; conditional)
UDP-L-rhamnose + Isotrifoliin <=> UDP + Rutin (rxn03351; conditional)
UDP-xylose + Rutin <=> UDP + Quercetin 3-(2G-xylosylrutinoside) (rxn04626; conditional)
3-phosphoadenylylsulfate + Quercetin <=> Adenosine 3-5-bisphosphate + Quercetin 3-sulfate (rxn01558; conditional)
3-phosphoadenylylsulfate + Quercetin 3,3'-bissulfate <=> Adenosine 3-5-bisphosphate + H+ + Quercetin 3,3',7-trissulfate (rxn02354; conditional)
3-phosphoadenylylsulfate + Quercetin 3-sulfate <=> Adenosine 3-5-bisphosphate + H+ + Quercetin 3,3'-bissulfate (rxn01907; conditional)
3-phosphoadenylylsulfate + Quercetin 3,4'-bissulfate <=> Adenosine 3-5-bisphosphate + H+ + Quercetin 3,4',7-trissulfate (rxn04624; conditional)
3-phosphoadenylylsulfate + Quercetin 3-sulfate <=> Adenosine 3-5-bisphosphate + H+ + Quercetin 3,4'-bissulfate (rxn01908; conditional)
Malonyl-CoA + Isotrifoliin => CoA + Quercetin 3-O-malonylglucoside (rxn04612; conditional)
UDP-glucose + Isotrifoliin <=> UDP + QUOSP (rxn04627; conditional)
UDP-glucose + QUOSP <=> UDP + Quercetin 3-sophorotrioside (rxn04628; conditional)
UDP-xylose + Isotrifoliin <=> UDP + Quercetin 3-O-[beta-D-xylosyl-(1->2)-beta-D-glucoside] (rxn04629; conditional)
UDP-L-rhamnose + Cosmetin <=> UDP + Rhoifolin (rxn04641; conditional)
H2O + Luteolin 7-O-[beta-D-glucuronosyl-(1->2)-beta-D-glucuronide]-4'-O-beta-D- glucuronide <=> Glucuronate + Luteolin 7-O-beta-D-diglucuronide (rxn11513; conditional)